Candidate Homo sapiens genes, from OCR of the figure and alias matching: IRAK4, IRAK1, TRAF6, MYD88, TNF

Caption: MYD88 and IRAK signaling pathway. Upon activation of transmembrane innate immunity receptors, IL-1Rs and TLRs (except on TLR3), the cytosolic adaptor MYD88 recruits the IRAK complex, and together, they activate mitogen-activated protein kinase (MAPK) and nuclear factor-kappa B (NF-κB) leading to the signaling and the expression of proinflammatory cytokines
Paper: Three Unrelated Patients of Roma Ethnicity from a Single Center Carrying the Same Deletion in MYD88 Gene: A Founder Effect?. Roberta Romano, et al. Life (Basel). 2025 Jan;15(1). PMC11766572, F1
Pathway figure: MYD88 and IRAK signaling pathway
